One subsystem of iECIAI39_1322, a genome-scale metabolic model of Escherichia coli IAI39: 1 reaction and 1 gene.

1. Tryptophan transaminase, EC 2.6.1.27
   2-Oxoglutarate + L-Tryptophan ⇌ L-Glutamate + Indolepyruvate C11H8NO3  (cytosol)
   Genes: tyrB

Subsystem: Tryptophan metabolism